Protein: POLH (DNA polymerase eta)
Species: Homo sapiens
Database: PhosphoSitePlus regulatory sites
Protein type: DNA repair, damage; EC 2.7.7.7; Transferase
UniProt: Q9Y253

Modified sites with a known effect (23):
- K70 sumoylation: MWADDAKkLCPDLLL | domain IMS | function: intracellular localization; enzymatic activity, inhibited | PMID 32350109
- K131 sumoylation: AVQERLQkLQGQPIS | domain IMS | function: intracellular localization; enzymatic activity, inhibited | PMID 32350109
- K163 sumoylation: TAEETVQkEGMRKQG | domain IMS | function: enzymatic activity, inhibited; intracellular localization | PMID 27811911; 32350109
- K224 sumoylation: SHNKVLAkLACGLNK | domain IMS | function: intracellular localization; enzymatic activity, inhibited | PMID 32350109
- K311 sumoylation: GIEHDPVkPRQLPKT | function: intracellular localization; enzymatic activity, inhibited | PMID 32350109
- K328 sumoylation: CSKNFPGkTALATRE | domain IMS_C | function: intracellular localization; enzymatic activity, inhibited | PMID 32350109
- K453 sumoylation: SDPSSLPkVPVTSSE | function: intracellular localization; enzymatic activity, inhibited | PMID 32350109
- K462 sumoylation: PVTSSEAkTQGSGPA | function: intracellular localization; enzymatic activity, inhibited | PMID 32350109
- K474 sumoylation: GPAVTATkKATTSLE | function: intracellular localization; enzymatic activity, inhibited | PMID 32350109
- K475 sumoylation: PAVTATKkATTSLES | function: intracellular localization; enzymatic activity, inhibited | PMID 32350109
- K486 sumoylation: SLESFFQkAAERQKV | function: intracellular localization; enzymatic activity, inhibited | PMID 32350109
- K494 sumoylation: AAERQKVkEASLSSL | function: intracellular localization; enzymatic activity, inhibited | PMID 32350109
- K515 sumoylation: PMSNSPSkPSLPFQT | function: intracellular localization; enzymatic activity, inhibited | PMID 32350109
- K533 sumoylation: TGTEPFFkQKSLLLK | function: intracellular localization; enzymatic activity, inhibited | PMID 32350109
- K583 sumoylation: PVCEGVSkLEESSKA | function: intracellular localization; enzymatic activity, inhibited | PMID 32350109
- S587 phosphorylation: GVSKLEEsSKATPAE | function: intracellular localization | process: DNA repair, induced; cell growth, altered | PMID 18946034; 35339488
- K589 sumoylation: SKLEESSkATPAEMD | function: intracellular localization; enzymatic activity, inhibited | PMID 32350109
- S601 phosphorylation: EMDLAHNsQSMHASS | process: cell cycle regulation | note: influences cell survival | PMID 21242293
- T617 phosphorylation: SKSVLEVtQKATPNP | function: intracellular localization | process: DNA repair, induced; cell growth, altered | PMID 18946034; 35339488
- K619 sumoylation: SVLEVTQkATPNPSL | function: intracellular localization; enzymatic activity, inhibited | PMID 32350109
- K682 sumoylation: SAVSHQGkRNPKSPL | function: enzymatic activity, inhibited | PMID 32350109
- S687 phosphorylation: QGKRNPKsPLACTNK | function: protein stabilization; molecular association, regulation | process: cell cycle regulation; DNA repair, altered | protein binding: PCNA (disrupted) | note: cell survival | PMID 26988343; 28934491
- K709 sumoylation: QTLESFFkPLTH___ | function: intracellular localization; enzymatic activity, inhibited | PMID 32350109
